Pathway figure: Dietary flavonoid fisetin: A novel dual inhibitor of PI3K/Akt and mTOR for prostate cancer management
Paper: Dietary flavonoid fisetin: A novel dual inhibitor of PI3K/Akt and mTOR for prostate cancer management. Vaqar Mustafa Adhami, et al. Biochem Pharmacol. ;84(10):10.1016/j.bcp.2012.07.012. PMC3813433, Figure 1
Text mining of the figure suggests these Homo sapiens genes: MTOR, RICTOR, C2

Caption: Simultaneously targeting both PI3K/Akt and mTOR has the potential to inhibit both upstream and downstream signaling in the pathway. Fisetin inhibits the mTOR pathway and keeps the feedback loop in check by also inhibiting the PI3K/Akt pathway and inhibits cell survival and growth.
